Ap2a1 (MGI:MGI:101921)
Organism: Mus musculus
Type: Gene Ontology causal activity model

Annotated activities:
- Ap2a1 acts causally upstream of or within intracellular protein transport [author statement supported by traceable reference: PMID 9714600]
- Ap2a1 acts causally upstream of or within vesicle-mediated transport [author statement supported by traceable reference: PMID 9714600]
Other statements:
- Ap2a1 (located in filopodium tip) [direct assay: PMID 24305805]
- Ap2a1 (located in secretory granule) [author statement supported by traceable reference: PMID 9714600]
- Ap2a1 (part of membrane coat) [direct assay: PMID 11879655]